Nucleotide-like (purinergic) receptors

Organism: Homo sapiens
Source: Reactome R-HSA-418038

Purinergic receptors (Burnstock G, 2006; Abbracchio MP et al, 2009) are a family of newly characterized plasma membrane molecules involved in several cellular functions such as vascular reactivity, apoptosis and cytokine secretion. The functions of these receptors are as yet only partially characterized. The family includes the GPCR P2Y purinergic receptors and adenosine P1 receptors. A third family member, the P2X receptor, is a ligand-gated ion channel.
References, PMID: 19008000, 16805422

Part of: Class A/1 (Rhodopsin-like receptors)
Sub-pathways:
- Adenosine P1 receptors
- P2Y receptors

Participating genes (sub-pathways included) (16): ADORA1, ADORA2A, ADORA2B, ADORA3, GPR17, LPAR4, LPAR6, P2RY1, P2RY10, P2RY11, P2RY12, P2RY13, P2RY14, P2RY2, P2RY4, P2RY6